Pathway figure: All about that fat: Lipid modification of proteins in Cryptococcus neoformans
Paper: All about that fat: Lipid modification of proteins in Cryptococcus neoformans. Felipe H. Santiago-Tirado, et al. J Microbiol. ;54(3):212-222. PMC4851765, Fig. 4
Possible Homo sapiens genes, matched automatically to the figure's text: SLC2A4RG, RASA1, PPT1

Caption: (i) FTase farnesylates cytosolic Ras proteins (lower right). This mediates their association with the ER membrane where further processing of the CAAX box occurs. Farnesylated Ras then traffics to the Golgi (lower left) where it is palmitoylated by a Golgi-associated PAT (ii) and the dually modified protein (dark blue) proceeds to the PM via the secretory pathway. At the PM Ras can be activated by guanine nucleotide exchange factors (GEFs; (iii)); the active GTP-bound form (green) functions as a signaling molecule (orange arrow) until it is inactivated by GTPase activating proteins (GAPs; (iv)). PM-localized Ras may also be depalmitoylated by a PPT (v), leading to its dissociation from the PM. It then diffuses and samples various cellular membranes, rejoining the cycle at the Golgi where its membrane localization is stabilized by palmitate addition.
